EC 2.1.1.165: methyl halide transferase (BRENDA)
Reaction: S-adenosyl-L-methionine + Iodide = S-adenosyl-L-homocysteine + methyl iodide
Class: Transferases > Transferring one-carbon groups > Methyltransferases
Synonyms: AtHOL1, AtHOL2, AtHOL3, halide/bisulfide methyltransferase, HMT, HMT/HTMT, HOL, HTMT, MCT, methyl chloride transferase, methyl halide transferase, MHT, S-adenosyl-L-methionine: halide ion methyltransferase, S-adenosyl-L-methionine:halide/bisulfide methyltransferase, S-adenosylmethionine-dependent halide/thiol methyltransferase, SAM:halide ion methyltransferase
MetaCyc pathways: methylhalides biosynthesis (plants)

Saxena, D.; Aouad, S.; Attieh, J.; Saini, H.S. Biochemical characterization of chloromethane emission from the wood-rotting fungus Phellinus pomaceus (1998), Appl. Environ. Microbiol., 64, 2831-2835.
Organisms: Phellinus pomaceus
Natural substrates and products: S-adenosyl-L-methionine + chloride -> S-adenosyl-L-homocysteine + methyl chloride (the enzyme is responsible for the massive amounts of CH3Cl produced by this fungus)
Substrates and products: S-adenosyl-L-methionine + bromide -> S-adenosyl-L-homocysteine + methyl bromide (Vmax/Km for bromide is 17fold lower than Vmax/Km for iodide); S-adenosyl-L-methionine + chloride -> S-adenosyl-L-homocysteine + methyl chloride (Vmax/Km for chloride is 709fold lower than Vmax/Km for iodide); S-adenosyl-L-methionine + iodide -> S-adenosyl-L-homocysteine + methyl iodide (iodide is the preferred substrate)
Cofactors: S-adenosyl-L-methionine (specific for, natural methyl donor)
Inhibitors (-): S-adenosyl-L-homocysteine (50% inhibition at equimolar concentrations of S-adenosyl-L-homocysteine and S-adenosyl-L-methionine)
KM: 0.0045 mM for S-adenosyl-L-methionine (pH 6.8, 22°C); 0.25 mM for Iodide (pH 6.8, 22°C); 10 mM for bromide (pH 6.8, 22°C); 300 mM for chloride (pH 6.8, 22°C)
Localisation: membrane (bound to)
Source tissue: mycelium (the fungus is cultured in undisturbed glucose mycological peptone liquid medium)
pH optimum: 7-7.2
pH range: 6-8 (pH 6.0: about 35% of maximal activity, pH 8.0: about 75% of maximal activity)
Storage: -20°C to 4°C, partially purified enzyme, complete loss of activity overnight, also in the presence of protease inhibitors
Purification: the difficulty of solubilization of this membrane-bound labile enzyme is the greatest obstacle to its purification

Rhew, R.C.; Ostergaard, L.; Saltzman, E.S.; Yanofsky, M.F. Genetic control of methyl halide production in Arabidopsis (2003), Curr. Biol., 13, 1809-1813.
Organisms: Arabidopsis thaliana
Protein: HOL1 (Q0WP12)
Natural substrates and products: a phylogenetic analysis with the HOL gene suggests that the ability to produce methyl halides is widespread among vascular plants. All wild-type plants strongly favor the methylation of I- to Br- to Cl-. Adult plants show a relative methylation preference ratio for I:Br:Cl of roughly 10000:50:1. Juvenile plants showed a ratio of roughly 40000:9:1
Names used: HOL

Attieh, J.M.; Hanson, A.D.; Saini, H.S. Purification and characterization of a novel methyltransferase responsible for biosynthesis of halomethanes and methanethiol in Brassica oleracea (1995), J. Biol. Chem., 270, 9250-9257.
Organisms: Brassica oleracea
Substrates and products: the bifunctional enzyme also shows activity of EC 2.1.1.9; S-adenosyl-L-methionine + bromide -> S-adenosyl-L-homocysteine + methyl bromide (kcat/KM for bromide is 12529fold lower than kcat/Km for iodide); S-adenosyl-L-methionine + chloride -> S-adenosyl-L-homocysteine + methyl chloride (kcat/KM for chloride is 19065fold lower than kcat/Km for iodide); S-adenosyl-L-methionine + iodide -> S-adenosyl-L-homocysteine + methyl iodide (iodide is the preferred substrate)
Inhibitors (-): bisulfide; S-adenosyl-L-homocysteine (competitive with respect to S-adenosyl-L-methionine, noncompetitive to iodide)
Ki: 0.032 mM for S-adenosyl-L-homocysteine (pH 7.5, 22°C); 1.35 mM for bisulfide (pH 7.5, 22°C)
KM: 0.03 mM for S-adenosyl-L-methionine (pH 7.5, 22°C, cosubstrate: iodide); 1.3 mM for Iodide (pH 7.5, 22°C); 29 mM for bromide (pH 7.5, 22°C); 85 mM for chloride (pH 7.5, 22°C)
Source tissue: leaf
Subunits: monomer (1 * 28000, SDS-PAFE)
Molecular weight: 28000 Da (1 * 28000, SDS-PAFE); 29500 Da (gel filtration)
pH optimum: 5.5-7 (methylation of iodide)
Temperature optimum: 22 °C (assay at)
pI: 4.8 (chromatofocusing)
Storage: - 80°C, enzyme after the first gel filtration purification step, in 25 mM Tris acetate, pH 7.4, 10% glycerol, and 14 mM 2-mercaptoethanol, stable for over 2 months; -80°C, after affinity chromatography, the halide/bisulfide methyltransferase becomes extremely labile losing all activity after overnight storage; 20°C, enzyme after the affinity chromatography purification step, 25 mM Tris acetate, pH 7.4, 14 mM 2-mercaptoethanol, and 30% glycerol, 12% remaining activity after 48 h; 4°C, enzyme after anion exchange purification step, in 25 mM Tris acetate, pH 7.4, 14 mM 2-mercaptoethanol, and 175 mM NaCl, more than 70% remaining activity after 24 h and 55% after 48 h
Purification: gel filtration, anion exchange chromatography, and affinity chromatography on adenosine-agarose
Names used: halide/bisulfide methyltransferase (bifunctional enzyme also shows activity of EC 2.1.1.9); S-adenosyl-L-methionine:halide/bisulfide methyltransferase (bifunctional enzyme also shows activity of EC 2.1.1.9)

Ni, X.; Hager, L.P. cDNA cloning of Batis maritima methyl chloride transferase and purification of the enzyme (1998), Proc. Natl. Acad. Sci. USA, 95, 12866-12871.
Organisms: Batis maritima
Protein: BMCT (Q9ZSZ7)
Natural substrates and products: S-adenosyl-L-methionine + chloride -> S-adenosyl-L-homocysteine + methyl chloride (an obvious function for a halophytic methylase would be the maintenance of homeostatic levels of cytoplasmic chloride ion. The secretion of excess chloride into the soil could not greatly benefit a halophytic plant. On the other hand, the synthesis and distillation of a volatile gas, methyl chloride, into the atmosphere could be a useful mechanism for disposing of excess chloride)
Substrates and products: purified enzyme is unable to use bisulfide (HS-) as an acceptor; S-adenosyl-L-methionine + chloride -> S-adenosyl-L-homocysteine + methyl chloride; S-adenosyl-L-methionine + iodide -> S-adenosyl-L-homocysteine + methyl iodide (iodide is the preferred substrate)
Cofactors: S-adenosyl-L-methionine
Specific activity: 0.3 µmol/min/mg (purified enzyme, substrate iodide)
Source tissue: leaf
Variants: the disparity between the observed (22500 Da) and calculated molecular mass (25761 Da) suggests that the methylase undergoes posttranslational cleavage, possibly during purification
Subunits: x * 22474, the methylase can function in either a monomeric or oligomeric form, mass spectrometry; x * 22500, the methylase can function in either a monomeric or oligomeric form, SDS-PAGE; x * 25761, the methylase can function in either a monomeric or oligomeric form, calculated from sequence
Molecular weight: 22474 Da (x * 22474, the methylase can function in either a monomeric or oligomeric form, mass spectrometry); 22500 Da (x * 22500, the methylase can function in either a monomeric or oligomeric form, SDS-PAGE); 25761 Da (x * 25761, the methylase can function in either a monomeric or oligomeric form, calculated from sequence)
pH optimum: 6.8 (assay at)
Temperature optimum: 22 °C (assay at room temperature)
pI: 5.1 (calculated from sequence)
Storage: -20°C, enzyme forms an aggregate with molecular mass of approximately 500000 Da
Purification: native enzyme 2700fold to homogeneity by ammonium sulfate fractionation, gel filtration, adenosine affinity chromatography, and a second step of gel filtration
Names used: MCT; methyl chloride transferase

Ni, X.; Hager, L.P Expression of Batis maritima methyl chloride transferase in Escherichia coli (1999), Proc. Natl. Acad. Sci. USA, 96, 3611-3615.
Organisms: Batis maritima
Protein: BMCT (Q9ZSZ7)
Natural substrates and products: S-adenosyl-L-methionine + chloride -> S-adenosyl-L-homocysteine + methyl chloride (this enzyme possibly functions in the control and regulation of the internal concentration of chloride ions in halophytic plant cells)
Substrates and products: S-adenosyl-L-methionine + bromide -> S-adenosyl-L-homocysteine + methyl bromide; S-adenosyl-L-methionine + chloride -> S-adenosyl-L-homocysteine + methyl chloride; S-adenosyl-L-methionine + iodide -> S-adenosyl-L-homocysteine + methyl iodide
Metals and ions: ammonium sulfate (the activity of the recombinant methylase in 0.5 M and 1.0 M ammonium sulfate is about 1.25fold higher than in the absence of ammonium sulfate)
Activators (+): Urea (activity in 1, 2, and 3 M urea is about 1.75-, 2-, and 1.5-fold higher than in the absence of urea, respectively)
Inhibitors (-): chloride (competitive inhibition of methyl iodide formation)
KM: 0.0294 mM for S-adenosyl-L-methionine (pH 6.8, 22°C, native enzyme); 0.23 mM for S-adenosyl-L-methionine (pH 6.8, 22°C, recombinant enzyme); 6.5 mM for Iodide (pH 6.8, 22°C, recombinant enzyme); 8.5 mM for Iodide (pH 6.8, 22°C, native enzyme); 18.5 mM for bromide (pH 6.8, 22°C, native enzyme); 25 mM for bromide (pH 6.8, 22°C, recombinant enzyme); 100 mM for chloride (pH 6.8, 22°C, recombinant enzyme); 155 mM for chloride (pH 6.8, 22°C, native enzyme)
pH optimum: 6.2 (methyl bromide production); 6.2-6.8 (methyl chloride production); 6.8-7.5 (methyl iodide production)
Cloning: expression in Escherichia coli
Names used: methyl chloride transferase

Amachi, S.; Kamagata, Y.; Kanagawa, T.; Muramatsu, Y. Bacteria mediate methylation of iodine in marine and terrestrial environments (2001), Appl. Environ. Microbiol., 67, 2718-2722.
Organisms: Rhizobium sp., Rhizobium sp. MRCD 19
Natural substrates and products: bacteria contribute to iodine transfer from the terrestrial and marine ecosystems into the atmosphere [Rhizobium sp., Rhizobium sp. MRCD 19]
Substrates and products: S-adenosyl-L-methionine + iodide -> S-adenosyl-L-homocysteine + methyl iodide [Rhizobium sp., Rhizobium sp. MRCD 19]
Inhibitors (-): S-adenosyl-L-homocysteine (inhibition is approximately 65% at equimolar concentrations of S-adenosyl-L-homocysteine and S-adenosyl-L-methionine) [Rhizobium sp.]
KM: 0.024 mM for S-adenosyl-L-methionine (pH 7.0, 30°C) [Rhizobium sp.]; 0.26 mM for Iodide (pH 7.0, 30°C) [Rhizobium sp.]
Specific activity: 0.000000547 µmol/min/mg [Rhizobium sp.]
pH optimum: 7 (assay at) [Rhizobium sp.]
Temperature optimum: 30 °C (assay at) [Rhizobium sp.]

Ohsawa, N.; Tsujita, M.; Morikawa, S.; Itoh, N. Purification and characterization of a monohalomethane-producing enzyme S-adenosyl-L-methionine: halide ion methyltransferase from a marine microalga, Pavlova pinguis (2001), Biosci. Biotechnol. Biochem., 65, 2397-2404.
Organisms: Pavlova pinguis
Substrates and products: the enzyme also catalyzes the methylation of HS- to methyl mercaptan (EC 2.1.1.9); S-adenosyl-L-methionine + bromide -> S-adenosyl-L-homocysteine + methyl bromide; S-adenosyl-L-methionine + chloride -> S-adenosyl-L-homocysteine + methyl chloride; S-adenosyl-L-methionine + iodide -> S-adenosyl-L-homocysteine + methyl iodide (the enzyme is strictly dependent on S-adenosyl-L-methionine as a methyl donor)
Metals and ions: various metal ions have no significant effect on methyl iodide production, suggesting that the enzyme does not require metal ions
Inhibitors (-): 2-mercaptoethanol (1 mM, 16% inhibition, production of methyl iodide); CN- (100 mM, complete inhibition, production of methyl iodide); CoCl2 (1 mM, 18% inhibition, production of methyl iodide); dithiothreitol (5 mM, 28% inhibition, production of methyl iodide); EDTA (5 mM, 32% inhibition, production of methyl iodide); HS- (10 mM, 84% inhibition, production of methyl iodide); MgSO4 (1 mM, 25% inhibition, production of methyl iodide); monoiodoacetate (5 mM, 28% inhibition, production of methyl iodide); activity is not inhibited by high iodide concentrations; NaN3 (5 mM, 32% inhibition, production of methyl iodide); NiCl2 (1 mM, 38% inhibition, production of methyl iodide); PCMB (0.5 mM, 30% inhibition, production of methyl iodide); SCN- (10 mM, 60% inhibition, production of methyl iodide); ZnCl2 (1 mM, 14% inhibition, production of methyl iodide)
KM: 0.012 mM for S-adenosyl-L-methionine (30°C); 12 mM for Iodide (30°C)
Specific activity: 0.0018 µmol/min/mg
Subunits: monomer (1 * 29000, SDS-PAGE)
Molecular weight: 29000 Da (gel filtration)
pH optimum: 8
pH range: 5.4-10 (pH 5.4: about 50% of maximal activity, pH 10.0: about 80% of maximal activity)
pI: 5.3
Names used: HMT; S-adenosyl-L-methionine: halide ion methyltransferase

Itoh, N.; Toda, H.; Matsuda, M.; Negishi, T.; Taniguchi, T.; Ohsawa, N. Involvement of S-adenosylmethionine-dependent halide/thiol methyltransferase (HTMT) in methyl halide emissions from agricultural plants: isolation and characterization of an HTMT-coding gene from Raphanus sativus (daikon radish) (2009), BMC Plant Biol., 9, 116.
Organisms: Raphanus sativus
Protein: hmt (C6L2E7)
Natural substrates and products: the enzyme may be involved in the detoxification of sulfur compounds produced by the degradation of glucosinolates to release them as volatile compounds. The volatile sulfur compounds, including CH3SH and CH3SCN and methyl halides, are believed to act as insecticidal or anti-pathogenic agents. Therefore, it is speculated that the enzyme plays a role in controlling the levels of anions that can inhibit metabolic enzymes in the leaves and also to protect them from damage caused by insects or pathogens
Substrates and products: the enzyme also shows thiol methyltransferase activity (EC 2.1.1.9), high activity towards SCN-; S-adenosyl-L-methionine + bromide -> S-adenosyl-L-homocysteine + methyl bromide (production rate of bromomethane is 24fold lower than production rate of iodomethane); S-adenosyl-L-methionine + chloride -> S-adenosyl-L-homocysteine + methyl chloride (production rate of chloromethane is 925fold lower than production rate of iodomethane); S-adenosyl-L-methionine + iodide -> S-adenosyl-L-homocysteine + methyl iodide (iodide is the preferred substrate)
KM: 0.19 mM for S-adenosyl-L-methionine (pH 7.0, 30°C, purified recombinant enzyme); 4.47 mM for Iodide (pH 7.0, 30°C, purified recombinant enzyme); 177.3 mM for bromide (pH 7.0, 30°C, purified recombinant enzyme); 1657 mM for chloride (pH 7.0, 30°C, purified recombinant enzyme)
Source tissue: leaf
Subunits: x * 29000, SDS-PAGE; x * 27500, calculated from sequence
Molecular weight: 27500 Da (x * 27500, calculated from sequence); 29000 Da (x * 29000, SDS-PAGE)
Cloning: expressed in Escherichia coli
Purification: partial
Names used: HMT/HTMT; HTMT; S-adenosylmethionine-dependent halide/thiol methyltransferase (bifunctional enzyme)

Bayer, T.S.; Widmaier, D.M.; Temme, K.; Mirsky, E.A.; Santi, D.V.; Voigt, C.A. Synthesis of methyl halides from biomass using engineered microbes (2009), J. Am. Chem. Soc., 131, 6508-6515.
Organisms: Batis maritima, Burkholderia pseudomallei, Burkholderia thailandensis, Oryza sativa, Paraburkholderia phytofirmans, Paraburkholderia xenovorans, Vitis vinifera, Brassica rapa
Protein: chinensis [Brassica rapa]
Substrates and products: S-adenosyl-L-methionine + bromide -> S-adenosyl-L-homocysteine + methyl bromide [Oryza sativa, Vitis vinifera, Paraburkholderia xenovorans, Paraburkholderia phytofirmans, Batis maritima]; S-adenosyl-L-methionine + bromide -> S-adenosyl-L-homocysteine + methyl bromide (very low activity) [Brassica rapa, Burkholderia pseudomallei, Burkholderia thailandensis]; S-adenosyl-L-methionine + chloride -> S-adenosyl-L-homocysteine + methyl chloride [Brassica rapa, Paraburkholderia phytofirmans, Batis maritima]; S-adenosyl-L-methionine + chloride -> S-adenosyl-L-homocysteine + methyl chloride (very low activity) [Vitis vinifera, Paraburkholderia xenovorans]; S-adenosyl-L-methionine + iodide -> S-adenosyl-L-homocysteine + methyl iodide (iodide is the preferred substrate) [Oryza sativa, Brassica rapa, Vitis vinifera, Burkholderia pseudomallei, Paraburkholderia xenovorans, Burkholderia thailandensis, Paraburkholderia phytofirmans, Batis maritima]
Cloning: synthesis of all putative methyl halide transferase from the NCBI sequence database and assay of methyl halide production in Escherichia coli [Oryza sativa, Paraburkholderia xenovorans]; synthesis of all putative methyl halide transferases from the NCBI sequence database and assay of methyl halide production in Escherichia coli [Brassica rapa, Vitis vinifera, Burkholderia pseudomallei, Burkholderia thailandensis, Paraburkholderia phytofirmans, Batis maritima]
Application: synthesis (producing methyl halides from non-food agricultural resources by using a symbiotic co-culture of an engineered yeast and the cellulolytic bacterium Actinotalea fermentans, methyl halide production from unprocessed switchgrass (Panicum virgatum), corn stover, sugar cane bagasse, and poplar (Populus sp.). Methyl halides are used as agricultural fumigants and are precursor molecules that can be catalytically converted to chemicals and fuels) [Oryza sativa, Brassica rapa, Vitis vinifera, Burkholderia pseudomallei, Paraburkholderia xenovorans, Burkholderia thailandensis, Paraburkholderia phytofirmans, Batis maritima]
Names used: methyl halide transferase [Oryza sativa, Brassica rapa, Vitis vinifera, Burkholderia pseudomallei, Paraburkholderia xenovorans, Burkholderia thailandensis, Paraburkholderia phytofirmans, Batis maritima]; MHT [Oryza sativa, Brassica rapa, Vitis vinifera, Burkholderia pseudomallei, Paraburkholderia xenovorans, Burkholderia thailandensis, Paraburkholderia phytofirmans, Batis maritima]

Nagatoshi Y, Nakamura T. Arabidopsis HARMLESS TO OZONE LAYER protein methylates a glucosinolate breakdown product and functions in resistance to Pseudomonas syringae pv. maculicola (2009), J. Biol. Chem., 284, 19301-19309.
Organisms: Arabidopsis thaliana
Protein: HOL1 (Q0WP12)
Natural substrates and products: AtHOL1 is involved in glucosinolate metabolism and defense against phytopathogens. CH3Cl synthesized by AtHOL1 could be considered a byproduct of NCS- metabolism
Names used: AtHOL1

Itoh, N.; Tsujita, M.; Ando, T.; Hisatomi, G.; Higashi, T. Formation and emission of monohalomethanes from marine algae (1997), Phytochemistry, 45, 67-73.
Organisms: Papenfussiella kuromo, Pavlova gyrans, Sargassum horneri
Natural substrates and products: marine microalgae are the main oceanic source of methyl bromide. The monohalomethanes produced by marine microalgae are probably important in the global cycling of gaseous organohalogen species, especially bromine and iodine [Papenfussiella kuromo, Sargassum horneri]; marine microalgae are the main oceanic source of methyl bromide. The monohalomethanes produced by marine microalgae are probably important in the global cycling of gaseous organohalogen species, especially bromine and iodine. From the viewpoint of stratospheric ozone depletion, methyl bromide is the most destructive compound because it has a high ozone depletion potential [Pavlova gyrans]
Substrates and products: no activity with chloride, no activity with L-methionine, S-methyl methionine or dimethylsulfoniopropionate [Pavlova gyrans]; S-adenosyl-L-methionine + bromide -> S-adenosyl-L-homocysteine + methyl bromide [Pavlova gyrans]; S-adenosyl-L-methionine + iodide -> S-adenosyl-L-homocysteine + methyl iodide [Pavlova gyrans, Papenfussiella kuromo, Sargassum horneri]
Inhibitors (-): Iodide (above 25 mM) [Pavlova gyrans]
KM: 0.024 mM for S-adenosyl-L-methionine (pH 7.0, 30°C) [Pavlova gyrans]; 63 mM for Iodide (pH 7.0, 30°C) [Pavlova gyrans]
pH optimum: 7-7.5 [Pavlova gyrans]
pH range: 6-8 (about 60% of maximal activity at pH 6.0 and 8.0) [Pavlova gyrans]
Temperature optimum: 30 °C (assay at) [Pavlova gyrans]
Storage: -20°C, enzyme in cell extract is unstable and loses activities almost completely upon storage even if dithioerythritol, EDTA, protease inhibitor or glycerol are added to the extracts [Papenfussiella kuromo, Sargassum horneri]; 4°C, enzyme in cell extract is unstable and loses activities almost completely upon storage even if dithioerythritol, EDTA, protease inhibitor or glycerol are added to the extracts [Papenfussiella kuromo, Sargassum horneri]
Names used: SAM:halide ion methyltransferase [Pavlova gyrans, Papenfussiella kuromo, Sargassum horneri]

Nagatoshi. Y.; Nakamura, T. Characterization of three halide methyltransferases in Arabidopsis thaliana (2007), Plant Biotechnol., 24, 503-506.
Organisms: Arabidopsis thaliana
Protein: HOL2 (O80562), HOL1 (Q0WP12), HOL3 (Q6AWU6)
Natural substrates and products: the activation of AtHOL1, AtHOL2 and AtHOL3 genes contributes to the methyl halide emissions from Arabidopsis
Substrates and products: S-adenosyl-L-methionine + chloride -> S-adenosyl-L-homocysteine + methyl chloride; S-adenosyl-L-methionine + iodide -> S-adenosyl-L-homocysteine + methyl iodide (recombinant protein methylates iodide with greater efficiency than chloride); S-adenosyl-L-methionine + iodide -> S-adenosyl-L-homocysteine + methyl iodide (recombinant proteins methylate iodide with greater efficiency than chloride)
Specific activity: 0.0000058 µmol/min/mg (production of methyl iodide); 0.00009 µmol/min/mg (production of methyl iodide); 205 µmol/min/mg (production of methyl iodide)
Subunits: x * 53500, SDS-PAGE; x * 53300, SDS-PAGE
Molecular weight: 53300 Da (x * 53300, SDS-PAGE); 53500 Da (x * 53500, SDS-PAGE)
Storage: -20°C, purified protein stored in a buffer (140 mM NaCl, 2.7 mM KCl, 10 mM Na2HPO4, 1.8 mM KH2PO4, 1 mM DTT, 30% glycerol), after 15 days, the recombinant protein AtHOL1 retains 40% of the iodide methyltransferase activity; -20°C, purified protein stored in a buffer (140 mM NaCl, 2.7 mM KCl, 10 mM Na2HPO4, 1.8 mM KH2PO4, 1 mM DTT, 30% glycerol), after 15 days, the recombinant protein AtHOL1 retains 60% of the iodide methyltransferase activity; -20°C, purified protein stored in a buffer (140 mM NaCl, 2.7 mM KCl, 10 mM Na2HPO4, 1.8 mM KH2PO4, 1 mM DTT, 30% glycerol), after 15 days, the recombinant protein AtHOL1 retains 90% of the iodide methyltransferase activity
Names used: AtHOL1; AtHOL2; AtHOL3

Saini, H.S.; Attieh, J.M.; Hanson, A.D. Biosynthesis of halomethanes and methanethiol by higher plants via a novel methyltransferase reaction (1995), Plant Cell Environ., 18, 1027-1033.
Organisms: Brassica oleracea
Substrates and products: also methylates HS to CH3SH (EC 2.1.1.9) at a rate comparable to that for iodide; S-adenosyl-L-methionine + bromide -> S-adenosyl-L-homocysteine + methyl bromide; S-adenosyl-L-methionine + chloride -> S-adenosyl-L-homocysteine + methyl chloride; S-adenosyl-L-methionine + iodide -> S-adenosyl-L-homocysteine + methyl iodide (iodide is the preferred substrate)
Source tissue: leaf (leaf disc and leaf extract)

Wuosmaa, A.M.; Hager, L.P. Methyl chloride transferase: a carbocation route for biosynthesis of halometabolites (1990), Science, 249, 160-162.
Organisms: Endocladia muricata
Substrates and products: fluoride is not a substrate; S-adenosyl-L-methionine + bromide -> S-adenosyl-L-homocysteine + methyl bromide (the rate of production of methyl bromide is 135fold lower than production of methyl iodide); S-adenosyl-L-methionine + chloride -> S-adenosyl-L-homocysteine + methyl chloride (the rate of production of methyl chloride is 270fold lower than production of methyl iodide); S-adenosyl-L-methionine + iodide -> S-adenosyl-L-homocysteine + methyl iodide (iodide is the preferred substrate)
KM: 0.016 mM for S-adenosyl-L-methionine (cosubstrate: bromide); 5 mM for bromide
Specific activity: 0.000555 µmol/min/mg (partially purified enzyme, synthesis of methyl bromide)
Molecular weight: 20000-25000 Da (gel filtration)
pH optimum: 7.5-7.6 (synthesis of methyl bromide)
pH range: 6-9 (pH 6.0: about 40% of maximal activity, pH 9.0: about 35% of maximal activity, at pH greater than 9.2 no methyl bromide synthesis detected)
Purification: the purification is achieved by an 80 to 100% ammonium sulfate precipitation step followed by a high-performance liquid chromatography gel filtration step on a 60 cm by 2.15 cm preparative Bio-Sil SEC-250 column. The column is eluted with 10 mM phosphate buffer, pH 7.0
Names used: methyl chloride transferase

Cheng, H.Y.; Masiello, C.A.; Bennett, G.N.; Silberg, J.J. Volatile gas production by methyl halide transferase An in situ reporter of microbial gene expression in soil (2016), Environ. Sci. Technol., 50, 8750-8759 .
Organisms: Batis maritima
Application: analysis (use of an MHT-expressing Escherichia coli to report on gene expression in a microbe within a moist soil under a range of growth conditions in a lab setting. The gas reporting approach is applied to monitor Escherichia coli conjugation within an agricultural soil and examine how hydration affects horizontal gene transfer)
Names used: MHT